Escherichia coli K-12 MG1655: enzymatic reactions outside pathways, EC 1.17

Source: EcoCyc

Reactions:
- a reduced thioredoxin + a ribonucleoside diphosphate => an oxidized thioredoxin + H2O + a 2'-deoxyribonucleoside 5'-diphosphate (EC 1.17.4.1; RIBONUCLEOSIDE-DIP-REDUCTI-RXN)
   enzyme: ribonucleoside-diphosphate reductase, encoded by nrdB (b2235) + nrdA (b2234); cofactors: Fe2+, Mg2+; activated by ATP; inhibited by dATP, peroxynitrite (irreversible), 2'-azido-2'-deoxyuridine-5'-diphosphate, 2'-chloro-2'-deoxyuridine-5'-diphosphate, dCDP (competitive), cisplatin; evidence: experimental, PMID 357894. Note: The reduction of CDP, UDP, GDP and ADP by purified enzyme from Escherichia coli strain KK546 has been shown using a coupled spectrophotometric assay in which the oxidation of NADPH was measured [PMID 357894].
   enzyme: ribonucleoside-diphosphate reductase, encoded by nrdF (b2676) + nrdE (b2675); evidence: computational, experimental, PMID 7809142, 16771665
- D-ribulose 5-phosphate => 1-deoxy-D-xylulose 5-phosphate (EC 1.17.1; RXN0-7141)
   enzyme: D-ribulose 5-phosphate 1-dehydrogenase, encoded by yajO (b0419); evidence: experimental, PMID 25326299. Note: This reaction is intentionally left unbalanced. [PMID 25326299] report that the addition of 1 mM NADH, NADPH, or ATP to the reaction mixture (at 1 mM) did not yield an increase in DXP levels.
- formate + 2 oxidized ferredoxin => CO2 + H+ + 2 reduced ferredoxin (EC 1.17.98.4; RXN0-3281)
   enzyme: formate dehydrogenase, encoded by fdhF (b4079); inhibited by nitrite, cyanate (competitive), chloride, thiocyanate (competitive), azide (noncompetitive), nitrite (competitive), oxygen, azide (competitive), nitrate (competitive); Km formate 26000 µM; kcat formate 2833.33 /s; evidence: experimental, PMID 1906883, 2211698. Note: The enzyme can catalyze carbon exchange between formate and CO2 in the absence of other electron-accepting molecules [PMID 1906883] and catalyzes formate oxidation without incorporating oxygen from water [PMID 9521673].  The enzyme has been assayed in solution using a non-physiological electron acceptor such as benzyl viologen, e.g. in [PMID 2211698, 1906883] and using protein film electrochemistry e.g. in [PMID 28635274, 32551568].
